MNXR105546: Amino Acid-Polyamine-Organocation (APC)

Reaction: L-asparagine (MNXM1107821) [side 1] + L-serine (MNXM737787) [side 2] = L-asparagine (MNXM1107821) [side 2] + L-serine (MNXM737787) [side 1]
Mass and charge balanced. Transport between compartments.
EC numbers: 2.A.3.8.1

The same reaction in each source database:
- BiGG r1592 (Amino Acid-Polyamine-Organocation (APC)): L-Serine [cytosol] + L-Asparagine [extracellular] = L-Asparagine [cytosol] + L-Serine [extracellular]
- VMH r1592: L-asparagine [cytosol] + L-serine [extracellular] => L-asparagine [extracellular] + L-serine [cytosol]
